BMERB1 (chromosome 16 open reading frame 45)
Signalling relations curated in SPIKE. Organism: Homo sapiens.

- Interacts with: ENO2 (Y2H) [PMID 16169070, 17145710]